A KEGG ortholog group

Functional classification:
* KEGG Orthology (KO) > Brite Hierarchies > Viral protein families > Viral proteins
* Enzymes > 2. Transferases > 2.7  Transferring phosphorus-containing groups > 2.7.11  Protein-serine/threonine kinases > 2.7.11.1  non-specific serine/threonine protein kinase
* Viral proteins > dsDNA viruses > Human cytomegalovirus (Human herpesvirus 5)

Name of this ortholog: Cytomegalovirus serine/threonine protein kinase UL97
KEGG ortholog K26102
Symbol: UL97
EC: 2.7.11.1

References:
* Dolan A et al. Genetic content of wild-type human cytomegalovirus. J Gen Virol 85:1301-12 (2004) doi:10.1099/vir.0.79888-0
* Webel R et al. Differential properties of cytomegalovirus pUL97 kinase isoforms affect viral replication and maribavir susceptibility. J Virol 88:4776-85 (2014) doi:10.1128/JVI.00192-14
